Pathway: L-lysine biosynthesis via DAP pathway
Organism: Campylobacter lari (strain RM2100 / D67 / ATCC BAA-1060)

Class: Amino-acid biosynthesis

Sub-pathway: (S)-tetrahydrodipicolinate from L-aspartate
Step 3 of 4: 4-hydroxy-tetrahydrodipicolinate synthase, gene dapA (Cla_0626), UniProt B9KFX0, EC 4.3.3.7
  L-aspartate 4-semialdehyde + pyruvate = (2S,4S)-4-hydroxy-2,3,4,5-tetrahydrodipicolinate + H2O + H(+) [RHEA:34171]
  Location: Cytoplasm
  Evidence for the pathway: by sequence model
Step 4 of 4: 4-hydroxy-tetrahydrodipicolinate reductase, gene dapB (Cla_1409), UniProt B9KDT6, EC 1.17.1.8
  (S)-2,3,4,5-tetrahydrodipicolinate + NAD(+) + H2O = (2S,4S)-4-hydroxy-2,3,4,5-tetrahydrodipicolinate + NADH + H(+) [RHEA:35323]
  (S)-2,3,4,5-tetrahydrodipicolinate + NADP(+) + H2O = (2S,4S)-4-hydroxy-2,3,4,5-tetrahydrodipicolinate + NADPH + H(+) [RHEA:35331]
  Location: Cytoplasm
  Evidence for the pathway: by sequence model

Sub-pathway: LL-2,6-diaminopimelate from (S)-tetrahydrodipicolinate (succinylase route)
Step 3 of 3: Succinyl-diaminopimelate desuccinylase, gene dapE (Cla_1152), UniProt B9KD35, EC 3.5.1.18
  N-succinyl-(2S,6S)-2,6-diaminopimelate + H2O = (2S,6S)-2,6-diaminopimelate + succinate [RHEA:22608]
  Cofactors: Zn(2+), Co(2+)
  Evidence for the pathway: by sequence model

Sub-pathway: DL-2,6-diaminopimelate from LL-2,6-diaminopimelate
Step 1 of 1: Diaminopimelate epimerase, gene dapF (Cla_0054), UniProt B9KED6, EC 5.1.1.7
  (2S,6S)-2,6-diaminopimelate = meso-2,6-diaminopimelate [RHEA:15393]
  Location: Cytoplasm
  Function: Catalyzes the stereoinversion of LL-2,6-diaminopimelate (L,L-DAP) to meso-diaminopimelate (meso-DAP), a precursor of L-lysine and an essential component of the bacterial peptidoglycan.
  Evidence for the pathway: by sequence model
